Organism: Homo sapiens

Regulation collected from pathway and interaction resources:
MAPK1 (Mitogen-activated protein kinase 1) activates [this gene product] [HPRD, PhosphoSite, REACH, SIGNOR, iPTMnet; PMID 19140803, 28055018, 30678096]
PSIP1 (PC4 and SFRS1-interacting protein) activates [this gene product] [SPIKE; PMID 11677226]
NFE2L3 (Nuclear factor erythroid 2-related factor 3) represses transcription of [this gene product] [ExTRI, NTNU.Curated; PMID 18973804]
PAX5 (Paired box protein Pax-5) induces transcription of [this gene product] [ExTRI, GEREDB, Pavlidis2021; PMID 18172866]
hsa-miR-371;hsa-miR-371-3p targets the mRNA of [this gene product] [miRTarBase; PMID 27484502]
hsa-miR-632 targets the mRNA of [this gene product] [miRTarBase; PMID 17980029]
Phosphorylation at Thr177 by MAPK1 [HPRD, PhosphoSite, REACH, SIGNOR; PMID 19140803, 30678096]
Binding partners, no direction known: NCF2 [HPRD, Lit-BM-17; PMID 12121978]; PCNA [HINT, Lit-BM-17; PMID 20849852]; [this gene product] [BioGRID, HINT, HPRD, Lit-BM-17; PMID 9587003, 16401067, 27353378, 21988832]

Intercellular roles and location: ecm, extracellular, intracellular

Target: PRDX6
Identifier: P30041
Protein name: Peroxiredoxin-6